TLR4 signaling pathway can be activated via GAG fragments requiring CD44 and MyD88 or through LPS, which requires MyD88, LBP, and CD14
Involvement of the Toll-like receptor 4 pathway and use of TNF-α antagonists for treatment of the mucopolysaccharidoses. Calogera M. Simonaro, et al. Proc Natl Acad Sci U S A. 2010 Jan 5;107(1):222-227. PMC2806747, Fig. 1

(A) TLR4 signaling pathway can be activated via GAG fragments requiring CD44 and MyD88 or through LPS, which requires MyD88, LBP, and CD14. (B) CD44 adhesion receptor (55 kDa) is a hyaluronan-binding cell surface glycoprotein involved in the initiation of GAG-induced inflammation via TLR4. Elevated CD44 expression was detected in 6-month-old MPS VI rat FLSs and articular chondrocytes, confirming the activation of TLR4 via the GAG pathway in MPS. Protein kinase C-α (PKC-α; 82 kDa) was used as a loading control.

Automatic matches of the figure's words to Homo sapiens gene names (unchecked): MYD88, CD44, LBP, CD14, IL1B
